N(7)-methylguanine-tRNA biosynthesis in Lodderomyces elongisporus (strain ATCC 11503 / CBS 2605 / JCM 1781 / NBRC 1676 / NRRL YB-4239) (Yeast) (Saccharomyces elongisporus)

Class: tRNA modification

Member: tRNA (guanine-N(7)-)-methyltransferase, gene TRM8, UniProt A5E7T4, EC 2.1.1.33
  guanosine(46) in tRNA + S-adenosyl-L-methionine = N(7)-methylguanosine(46) in tRNA + S-adenosyl-L-homocysteine [RHEA:42708]
  Location: Nucleus
  Evidence for the pathway: by sequence model
Member: tRNA (guanine-N(7)-)-methyltransferase non-catalytic subunit TRM82, gene TRM82, UniProt A5E654
  Location: Nucleus
  Function: Required for the formation of N(7)-methylguanine at position 46 (m7G46) in tRNA. In the complex, it is required to stabilize and induce conformational changes of the catalytic subunit.
  Evidence for the pathway: by sequence model
